Category: Medium levels
Organism: Homo sapiens
Source: UniProt tissue, tissue

Members (4):
- CCR5, DNALI1, NBEA, SLC27A4